Causal activity model. Organism: Mus musculus, Homo sapiens.

1. voltage-gated potassium channel activity, enabled by TMEM43 [direct assay: DOI:10.1101/2022.11.08.515259]
   part of: potassium ion transport [DOI:10.1101/2022.11.08.515259]
2. voltage-gated sodium channel activity, enabled by TMEM43 [direct assay: DOI:10.1101/2022.11.08.515259]
   part of: sodium ion transport [DOI:10.1101/2022.11.08.515259]
3. voltage-gated monoatomic cation channel activity, enabled by TMEM43 [direct assay: DOI:10.1101/2022.11.08.515259]
   part of: metal ion transport [DOI:10.1101/2022.11.08.515259]
4. voltage-gated sodium channel activity, enabled by Tmem43 [sequence orthology: DOI:10.1101/2022.11.08.515259]
   part of: sodium ion transport [DOI:10.1101/2022.11.08.515259]
5. voltage-gated potassium channel activity, enabled by Tmem43 [sequence orthology: DOI:10.1101/2022.11.08.515259]
   part of: potassium ion transport [DOI:10.1101/2022.11.08.515259]
6. voltage-gated monoatomic cation channel activity, enabled by Tmem43 [sequence orthology: DOI:10.1101/2022.11.08.515259]
   part of: metal ion transport [DOI:10.1101/2022.11.08.515259]
7. activity of Tmem43 [mutant phenotype: DOI:10.1101/2022.11.08.515259]
   is causally upstream of or within potassium ion transport [mutant phenotype: DOI:10.1101/2022.11.08.515259]
8. activity of Tmem43 [mutant phenotype: DOI:10.1101/2022.11.08.515259]
   is causally upstream of or within positive regulation of cell communication by electrical coupling [mutant phenotype: DOI:10.1101/2022.11.08.515259]
9. activity of Tmem43 [mutant phenotype: DOI:10.1101/2022.11.08.515259]
   is causally upstream of or within memory [mutant phenotype: DOI:10.1101/2022.11.08.515259]
10. protein binding, enabled by TMEM43 [physical interaction: DOI:10.1101/2022.11.08.515259]
11. protein binding, enabled by Tmem43 [physical interaction: DOI:10.1101/2022.11.08.515259]
12. protein binding, enabled by Gja1 [physical interaction: DOI:10.1101/2022.11.08.515259]
13. gap junction channel activity involved in cell communication by electrical coupling, enabled by Gja1 [direct assay: DOI:10.1101/2022.11.08.515259]
Other statements:
- TMEM43 (active in plasma membrane) [direct assay: DOI:10.1101/2022.11.08.515259]
- Tmem43 (active in plasma membrane) [sequence orthology: DOI:10.1101/2022.11.08.515259]

Gene products: Gja1, TMEM43, Tmem43

Model: TMEM43 Hsap Tmem43 mouse